Reaction: an N-acyl-neuraminate 9-phosphate (MNXM733302) + phosphate (MNXM9) = phosphoenolpyruvate (MNXM73) + an N-acyl-alpha-D-mannosamine 6-phosphate (MNXM8461) + H2O (WATER)
Not balanced or not checked.

The same reaction in each source database:
- ModelSEED: H2O + Phosphoenolpyruvate + CPD-841 = Phosphate + CPD-624

Names: sialic acid 9-phosphate synthetase; 4.1.3.20-RXN.c; N-acetylneuraminate 9-phosphate lyase; N-acetylneuraminate 9-phosphate sialic acid 9-phosphate synthase; N-acetylneuraminate 9-phosphate synthetase; N-acylneuraminate-9-phosphate pyruvate-lyase (pyruvate-phosphorylating); N-acylneuraminate-9-phosphate synthase; phosphoenolpyruvate:N-acyl-D-mannosamine-6-phosphate 1-(2-carboxy-2-oxoethyl)transferase
EC numbers: 2.5.1.57 (N-acylneuraminate-9-phosphate synthase)
Source identifiers: ModelSEED rxn18931
MetaNetX MNXR175210
